Reaction: Phosphate + Malate <-> Phosphate + Malate (SABIO-RK)

Saccharomyces cerevisiae: enzyme, DIC1 (Q06143). Source: The mitochondrial dicarboxylate carrier is essential for the growth of Saccharomyces cerevisiae on ethanol or acetate as the sole carbon source (PMID 10027973).
  Phosphate + Malate => Phosphate + Malate; recombinant; pH 7.4, 25 °C; concentration(Phosphate) 0.02 M, Vmax 8.667e-05 ± 2.333e-05 mol s^-1 g^-1, Km(Malate) 0.00061 ± 9e-05 M